Regulated entity: Quiescence
Type: phenotype
Organism: Homo sapiens
Identifier: SIGNOR-PH25

Curated causal relations that act on it:
- PAX7 (Paired box protein Pax-7) up-regulates Quiescence (phenotype) (indirect).
  Evidence (PMID 15843801; Homo sapiens): We have identified a new cell population that expresses the transcription factors pax3 and pax7 (paired box proteins 3 and 7) but no skeletal-muscle-specific markers.
  Evidence (PMID 15501225; skeletal muscle): Our work presented here provides a possible mechanism involving Pax-7 that allow satellite cells to exit the cell cycle, down-regulate MyoD, and prevent myogenin induction, phenotypes characteristic of the quiescent satellite cell.
- RBPJ/NOTCH (complex: NOTCH1, RBPJ, NOTCH) up-regulates Quiescence (phenotype) (indirect).
  Evidence (PMID 22045613; Mus musculus, satellite cell): Notch signaling is active in quiescent SCs. SC-specific deletion of recombining binding protein-J (RBP-J), a nuclear factor required for Notch signaling, resulted in the depletion of the SC pool and muscles that lacked any ability to regenerate in response to injury.